Relations of Homo sapiens H2BC26 in Comparative Toxicogenomics Database, through Pathway Commons

H2BC26 is affected by (-)-epigallocatechin 3-gallate [PMID 35701726]; Lactic Acid [PMID 30851411]; N(alpha)-methyl-L-tryptophan [PMID 31054353]; S-(1,2-dichlorovinyl)-L-cysteine [PMID 35811015]; cisplatin [PMID 27594783]; copper(II) sulfate [PMID 19549813]; curcumin [PMID 15713895]; decabromodiphenyl ether [PMID 24834073]; dioxygen [PMID 26516004]; folic acid [PMID 21867686]; hydrogen peroxide [PMID 20044591]; iron dichloride [PMID 35984750]; menadione [PMID 20044591]; nickel atom [PMID 16870173]; nickel dichloride [PMID 16522665]; silicon dioxide [PMID 23806026]; sunitinib [PMID 31533062]; trichostatin A [PMID 28542535]; valproic acid [PMID 29154799].